MNXR169510: (4-hydroxyphenyl)alkanoate synthase

Reaction: 19-(4-hydroxyphenyl)nonadecanoyl-[4-hydroxyphenylalkanoate synthase] + 9 CO2 + 18 NADP(+) + 9 CoA + 9 H2O = 4-hydroxyphenyl-[4-hydroxyphenylalkanoate synthase] + 9 malonyl-CoA + 18 NADPH
Not balanced or not checked.
EC numbers: 2.3.1.261 ((4-hydroxyphenyl)alkanoate synthase)

The same reaction in each source database:
- Rhea 50468: 4-hydroxyphenyl-[4-hydroxyphenylalkanoate synthase] + 9 malonyl-CoA + 18 NADPH + 27 H(+) = 19-(4-hydroxyphenyl)nonadecanoyl-[4-hydroxyphenylalkanoate synthase] + 9 CO2 + 18 NADP(+) + 9 CoA + 9 H2O
